microRNA: hsa-miR-1470
Species: Homo sapiens
Database: miRTarBase
Content: experimentally tested microRNA to target interactions; genes are those of the organism named

Repressed targets with strong evidence (1):
- JUN (Jun proto-oncogene, AP-1 transcription factor subunit): qRT-PCR, Luciferase reporter assay, Western blot (site UGGGGAGGGGCGGCAGGAGGGAG); PMID 25545366

Weak evidence from HITS-CLIP, PMID 19536157 (23):
- INKA2 (inka box actin regulator 2)
- FADS1 (fatty acid desaturase 1)
- CACNB1 (calcium voltage-gated channel auxiliary subunit beta 1)
- FKRP (fukutin related protein)
- URM1 (ubiquitin related modifier 1)
- ENTHD1 (ENTH domain containing 1)
- WDR37 (WD repeat domain 37)
- CRTC1 (CREB regulated transcription coactivator 1)
- AMZ1 (archaelysin family metallopeptidase 1)
- WDPCP (WD repeat containing planar cell polarity effector)
- LTB4R2 (leukotriene B4 receptor 2)
- HOXB8 (homeobox B8)
- CHD4 (chromodomain helicase DNA binding protein 4)
- MAPK1 (mitogen-activated protein kinase 1)
- RETSAT (retinol saturase)
- PEBP1 (phosphatidylethanolamine binding protein 1)
- MTRNR2L1 (MT-RNR2 like 1 (pseudogene))
- PAOX (polyamine oxidase)
- APOA5 (apolipoprotein A5)
- POU5F1 (POU class 5 homeobox 1)
- APBA1 (amyloid beta precursor protein binding family A member 1)
- IFNLR1 (interferon lambda receptor 1)
- TBL2 (transducin beta like 2)

Weak evidence from HITS-CLIP, PMID 23313552 (5):
- ABCG8 (ATP binding cassette subfamily G member 8)
- GET4 (guided entry of tail-anchored proteins factor 4)
- RUNX1 (RUNX family transcription factor 1)
- SLCO3A1 (solute carrier organic anion transporter family member 3A1)
- TEF (TEF transcription factor, PAR bZIP family member)

Weak evidence from HITS-CLIP, PMID 23824327 (132):
GABRG2, SH3PXD2A, TECPR2, PHF21B, PLCXD3, PPP1R3G, PSMB5, MYO5A, NKD1, KIAA1958, SRD5A1, RAB43, PDLIM5, KCNK12, SLC35B1, STK40, MDFI, DPY19L1, LCOR, MON1B, LSAMP, ZNF562, SND1, PHF1, QPRT,
GIPC1, HRK, CDH8, GRIN2B, KCNJ6, FOXE1, SIT1, LGALSL, XRCC2, PALM2AKAP2, XPNPEP3, MYO1F, LENG9, AGTRAP, TOGARAM2, ST3GAL1, ZNF48, ATP6AP1L, LINC00598, ZDHHC5, GPC5, THBS2, AREL1, TMEM170A, SCUBE3,
CD68, TMEM170B, SH3BP5L, CCDC9B, MYOCD, DVL1, BHLHE40, SMYD1, SMG7, SELENON, VN1R1, KLHL21, PDRG1, GPR107, BTBD3, FAM20B, CNNM3, LRRC47, RANBP2, KRT32, METTL1, SEMA3E, QTMAN, SORD, BHLHE22,
ZNF225, CXXC5, TRIM39, RHOB, CYP2B6, JPH3, MCTP1, FAAP24, ZMIZ2, POMGNT1, SZRD1, MACC1, KIF26A, NAV1, CLDN1, ZNF644, SRARP, PDCL, BCL11B, UBXN11, MACROD2, MCU, SAMHD1, TSKU, ORMDL3,
ARSL, RAP2B, TNFSF15, ZSCAN29, ETV3, ZBTB16, EPHX2, FBXL18, SVOP, SHANK2, SHB, PIK3C2B, DCTN5, PRXL2A, SPIRE2, CEP70, PLEKHA2, SLC5A12, DERL2, MRPS27, SELPLG, C1orf50, TENM4, REL, PNMA8B,
SLC22A6, TMEM109, NEXMIF, EMX2, PI4K2B, CENPN, ARRB1

Weak evidence from HITS-CLIP, PMID 27418678 (1):
CD82

Weak evidence from PAR-CLIP, PMID 20371350 (5):
FAM204A, METTL21A, TMBIM4, ZBTB7A, ZNF85

Weak evidence from PAR-CLIP, PMID 21572407 (2):
MAZ, TMA16

Weak evidence from PAR-CLIP, PMID 22012620 (6):
- AACS (acetoacetyl-CoA synthetase)
- CEP72 (centrosomal protein 72)
- SLCO1B3 (solute carrier organic anion transporter family member 1B3)
- TMEM74B (transmembrane protein 74B)
- PDE4C (phosphodiesterase 4C)
- RAB30 (RAB30, member RAS oncogene family)

Weak evidence from PAR-CLIP, PMID 22100165 (1):
MAGEB10

Weak evidence from PAR-CLIP, PMID 22291592 (1):
SEC63

Weak evidence from PAR-CLIP, PMID 23446348 (1):
- NSD1 (nuclear receptor binding SET domain protein 1)

Weak evidence from PAR-CLIP, PMID 23592263 (2):
- PLD6 (phospholipase D family member 6)
- PHF19 (PHD finger protein 19)

Weak evidence from PAR-CLIP, PMID 24398324 (1):
- SKIL (SKI like proto-oncogene)

Weak evidence from PAR-CLIP, PMID 26701625 (5):
- CCNB1IP1 (cyclin B1 interacting protein 1)
- CFL1 (cofilin 1)
- FBRS (fibrosin)
- SH2D5 (SH2 domain containing 5)
- WDR45B (WD repeat domain 45B)

Weak evidence from PAR-CLIP, PMID 27292025 (5):
ALDOA, CANT1, H2BC7, HMGN2, SUSD1
